Compound: 4',6,7-Trihydroxyisoflavone
KEGG compound C14314
Also called: 6-Hydroxydaidzein

[Properties]
  Formula: C15H10O5
  Exact mass: 270.0528
  Mol weight: 270.24

[Reactions]
  2,6,7,4'-Tetrahydroxyisoflavanone <=> 4',6,7-Trihydroxyisoflavone (R07716)
  4',6,7-Trihydroxyisoflavone <=> Glycitein (R07717)

[Pathways]
  Isoflavonoid biosynthesis (map00943)
  Biosynthesis of secondary metabolites (map01110)

[Classification]
  Lipids > PK  Polyketides > PK12 Flavonoids > PK1205 Isoflavonoids

[Cross-references]
  CAS: 17817-31-1
  PubChem: 17395314
  ChEBI: 74957
  LIPIDMAPS: LMPK12050102
  KNApSAcK: C00009385
  PDB-CCD: 674[PDBj]
  J-GLOBAL: J254.133E
